Thyroglobulin 3,5-diiodotyrosine (cpd16534) in ModelSEED biochemistry

formula C10H8I2N2O3R2, charge 0, mass 460.0; SMILES *NC(=O)[C@H](Cc1cc(I)c(O)c(I)c1)NC(*)=O

Synonyms: [Thyroglobulin]-3,5-diiodo-L-tyrosine; [thyroglobulin]-3,5-diiodo-L-tyrosine

KEGG C16731

Formed in:
- I2 + Thyroglobulin 3-Iodotyrosine <=> H+ + HI + Thyroglobulin 3,5-diiodotyrosine (rxn12164, EC 1.11.1.8)
- I2 + Thyroglobulin 3-Iodotyrosine <=> H+ + I- + Thyroglobulin 3,5-diiodotyrosine (rxn39907)
- H2O2 + H+ + I- + Thyroglobulin 3-Iodotyrosine <=> 2 H2O + Thyroglobulin 3,5-diiodotyrosine (rxn52727)
Consumed in:
- H2O2 + Thyroglobulin 3,5-diiodotyrosine + Thyroglobulin 3-Iodotyrosine <=> 2 H2O + Thyroglobulin triiodothyronine + Thyroglobulin aminoacrylate (rxn12165, EC 1.11.1.8)
- H2O2 + 2 Thyroglobulin 3,5-diiodotyrosine <=> 2 H2O + Thyroglobulin L-thyroxine + Thyroglobulin aminoacrylate (rxn12166, EC 1.11.1.8)
- H2O2 + Thyroglobulin 3,5-diiodotyrosine + Thyroglobulin 3-Iodotyrosine <=> 2 H2O + Thyroglobulin aminoacrylate + [thyroglobulin]-3,3',5-triiodo-L-thyronine (rxn52728)